1D-myo-inositol (2,5) bisphosphate (cpd32985) in ModelSEED biochemistry

formula C6H10O12P2, charge -4, mass 336.085; SMILES O=P([O-])([O-])O[C@@H]1[C@H](O)[C@@H](O)[C@H](OP(=O)([O-])[O-])[C@@H](O)[C@@H]1O; InChIKey PELZSPZCXGTUMR-QWBQGLJISA-J

Synonyms: 1D-myo-inositol 2,5-bisphosphate; D-myo-inositol (2,5) bisphosphate; D-Ins(2,5)P2; I(2,5)P2; Ins(2,5)P2; inositol (2,5) bisphosphate

MetaCyc CPD-18903; ChEBI 177297

Formed in:
- H2O + 1D-myo-inositol (2,4,5) trisphosphate <=> Phosphate + 1D-myo-inositol (2,5) bisphosphate (rxn47028)
Consumed in:
- H2O + 1D-myo-inositol (2,5) bisphosphate => Phosphate + 1D-myo-inositol (2) monophosphate (rxn44855)